B3galt5 (MGI:MGI:2136878)
Organism: Mus musculus
Type: Gene Ontology causal activity model

Annotated activities:
- B3galt5 acts causally upstream of or within response to bacterium [expression pattern: PMID 23012479]